OR2T4 (olfactory receptor, family 2, subfamily T, member 4)
Signalling relations curated in SPIKE. Organism: Homo sapiens.

- Member of: Olfactory receptors-F2 (family)